Reaction: NAD+ + 3alpha,12alpha-Dihydroxy-5beta-cholanate <-> NADH + H+ + 12alpha-Hydroxy-3-oxo-5beta-cholanate (SABIO-RK)

Comamonas testosteroni: 3alpha-hydroxysteroid dehydrogenase (B-specific) (EC 1.1.1.50), hsdA (P80702). Source: 3Alpha-hydroxysteroid dehydrogenase from Pseudomonas testosteroni: kinetic properties with NAD and its thionicotinamide analogue (PMID 234846).
  - NAD+ + 3alpha,12alpha-Dihydroxy-5beta-cholanate => NADH + H+ + 12alpha-Hydroxy-3-oxo-5beta-cholanate; rate law Ordered Bi Bi; pH 9.5, 25 °C; Km(3alpha,12alpha-Dihydroxy-5beta-cholanate) 4.2e-06 M, concentration(NAD+) 0.00017 M, concentration(3alpha,12alpha-Dihydroxy-5beta-cholanate) 0 to 3.5e-05 M